# References for The Rigid-Rod Scaffold Anion Channel (RR-AC) Family (TC 1.D.99)

Gale, P.A., J.T. Davis, and R. Quesada. (2017). Anion transport and supramolecular medicinal chemistry. Chem Soc Rev 46: 2497-2519.
Vargas Jentzsch, A. and S. Matile. (2013). Transmembrane halogen-bonding cascades. J. Am. Chem. Soc. 135: 5302-5303.